EC 3.4.24.75: lysostaphin

Reaction catalysed:
- Hydrolysis of the -Gly-|-Gly- bond in the pentaglycine inter-peptide link joining staphylococcal cell wall peptidoglycans
Other names: glycyl-glycine endopeptidase
Comments:
- Lyses cells of Staphylococcus aureus in particular, by its action on the cross-bridge of the cell wall.
- Belongs to peptidase family M23.
Class: Hydrolases (EC 3.-.-.-) > Acting on peptide bonds (peptidases) (EC 3.4.-.-) > Metalloendopeptidases (EC 3.4.24.-)
Cofactors recorded on its proteins: Zn(2+) (11)

Swiss-Prot proteins (11 in 11 organisms):
- Staphylococcus aureus (strain COL): lytM (Q5HJ99)
- Staphylococcus aureus (strain MRSA252): lytM (Q6GK35)
- Staphylococcus aureus (strain MSSA476): lytM (Q6GCJ6)
- Staphylococcus aureus (strain MW2): lytM (Q8NYG1)
- Staphylococcus aureus (strain Mu50 / ATCC 700699): lytM (Q99WV0)
- Staphylococcus aureus (strain N315): lytM (Q7A7T0)
- Staphylococcus aureus (strain NCTC 8325 / PS 47): lytM (O33599)
- Staphylococcus aureus (strain Newman): lytM (A0A0H3K6J4)
- Staphylococcus capitis: O05156
- Staphylococcus simulans: lss (P10547)
- Staphylococcus staphylolyticus: lss (P10548)
